Wang2008 - Mimicking the inhibitory effect of riluzole on membrane conductance in skeletal fibres (BioModels BIOMD0000000693)

Organism: Homo sapiens
Publication: PMID 18068197
Annotated as: GO:0022832, GO:0042493, DOID:332, GO:0001508

Wang2008 - Mimicking the inhibitory effect of riluzole on membrane conductance in skeletal fibres
This model is described in the article:
Riluzole-induced block of voltage-gated Na+ current and activation of BKCa channels in cultured differentiated human skeletal muscle cells.
Wang YJ, Lin MW, Lin AA, Wu SN.
Life Sci. 2008 Jan; 82(1-2): 11-20
Abstract:
Riluzole is known to be of therapeutic use in the management of amyotrophic lateral sclerosis. In this study, we investigated the effects of riluzole on ion currents in cultured differentiated human skeletal muscle cells (dHSkMCs). Western blotting revealed the protein expression of alpha-subunits for both large-conductance Ca2+-activated K+ (BK(Ca)) channel and Na+ channel (Na(v)1.5) in these cells. Riluzole could reduce the frequency of spontaneous beating in dHSkMCs. In whole-cell configuration, riluzole suppressed voltage-gated Na+ current (I(Na)) in a concentration-dependent manner with an IC50 value of 2.3 microM. Riluzole (10 microM) also effectively increased Ca2+-activated K+ current (I(K(Ca))) which could be reversed by iberiotoxin (200 nM) and paxilline (1 microM), but not by apamin (200 nM). In inside-out patches, when applied to the inside of the cell membrane, riluzole (10 microM) increased BK(Ca)-channel activity with a decrease in mean closed time. Simulation studies also unraveled that both decreased conductance of I(Na) and increased conductance of I(K(Ca)) utilized to mimic riluzole actions in skeletal muscle cells could combine to decrease the amplitude of action potentials and increase the repolarization of action potentials. Taken together, inhibition of I(Na) and stimulation of BK(Ca)-channel activity caused by this drug are partly, if not entirely, responsible for its muscle relaxant actions in clinical setting.

Compartments: Skeletal Muscle Cells (size 1) BTO:0001103

Species
- Vm: initial -75; fixed; NCIT:C82324
- m: initial 0; fixed
- h: initial 1; fixed
- n: initial 0.1; fixed
- Vt: initial -70; fixed
- d: initial 0; fixed
- o: initial 0.1; fixed
- c: initial 0.15; fixed
- cer: initial 200; fixed
- INa: initial 0; fixed
- IT: initial -0.333333; fixed
- IKCa: initial -0.0716677; fixed; GO:0015269
- ICa: initial 0; fixed
- IL: initial 0; fixed
- IK: initial -0.00021; fixed
- Stimulus: initial 0; fixed; NCIT:C41210
- beta_n: initial 0.230676; fixed
- beta_m: initial 13.016; fixed
- beta_h: initial 0.0381375; fixed
- alpha_n: initial 0.0054371; fixed
- alpha_m: initial 0.262861; fixed
- alpha_h: initial 0.46744; fixed
- w: initial 0.286671; fixed
- jmem: initial -0.03; fixed
- jleak: initial 0.099925; fixed
- jserca: initial 0.06; fixed
- jer: initial 0.039925; fixed

Rules and equations
- IK = gk_max * n^4 * (Vm - EK)
- INa = gNa_max * m^3 * h * (Vm - ENa)
- Stimulus = {Stimulus_Magnitude if time >= Stimulus_Start and time - Stimulus_Start - floor((time - Stimulus_Start) / Stimulus_Period) * Stimulus_Period < Stimulus_Duration; otherwise 0}
- IL = gL_max * (Vm - EL)
- IT = (Vm - Vt) / Rs
- beta_n = beta_n_max * exp((En - Vm) / v_beta_n)
- alpha_n = alpha_n_max * (Vm - En) / (1 - exp((En - Vm) / v_alpha_n))
- beta_h = beta_h_max / (1 + exp((Eh - Vm) / v_beta_h))
- beta_m = beta_m_max * exp((Em - Vm) / v_beta_m)
- alpha_m = alpha_m_max * (Vm - Em) / (1 - exp((Em - Vm) / v_alpha_m))
- alpha_h = alpha_h_max * exp((Eh - Vm) / v_alpha_m)
- w = c^5 / (c^5 + kd^5)
- IKCa = gKca * o * w * (Vm - EK)
- jleak = pleak * (cer - c)
- jserca = kserca * c
- jer = jleak - jserca
- alp = abar / (1 + k1 * exp((-2) * d1 * 96.485 * Vm / 8.31342 / 310) / c)
- beta = bbar / (1 + c / (k2 * exp((-2) * d2 * 96.485 * Vm / 8.31342 / 310)))
- tau = 1 / (alp + beta)
- ooinf = alp * tau
- dinf = 1 / (1 + exp((-24.6 - Vm) / 11.3))
- taud = 80 / (1 / cosh((-0.031) * (Vm + 37.1)))
- alphad = dinf / taud
- betad = (1 - dinf) / taud
- gca = (-gcabar) * Vm / (exp(0.117 * Vm) - 1)
- ICa = gca * d^2
- jmem = -(alpha * ICa + kpmca * c)
- d(Vm)/dt = (Stimulus - (INa + ICa + IK + IL + IT + IKCa)) / Cm
- d(m)/dt = alpha_m * (1 - m) - beta_m * m
- d(h)/dt = alpha_h * (1 - h) - beta_h * h
- d(n)/dt = alpha_n * (1 - n) - beta_n * n
- d(Vt)/dt = (Vm - Vt) / (Rs * Ct)
- d(d)/dt = (1 - d) * alphad - d * betad
- d(o)/dt = (ooinf - o) / tau
- d(c)/dt = fcyt * (jmem + jer)
- d(cer)/dt = (-fer) * vcytver * jer

Parameters
gNa_max = 0.9; gcabar = 0.05; gk_max = 0.42; gL_max = 0.0024; gKca = 0.5; ENa = 50; EK = -70; EL = -75; ECa = 50; En = -40; Em = -42; Eh = -41
Ct = 0.04; Cm = 0.009; Rs = 15; Am = 200; alpha_n_max = 0.0229; beta_n_max = 0.09616; v_alpha_m = 10; v_alpha_n = 7; v_alpha_h = 14.7; alpha_m_max = 0.208; beta_m_max = 2.081; v_beta_n = 40
v_beta_m = 18; v_beta_h = 7.6; alpha_h_max = 0.0156; beta_h_max = 3.382; kd = 0.18; alpha = 4.5e-06; kpmca = 0.2; pleak = 0.0005; kserca = 0.4; d1 = 0.84; d2 = 1; k1 = 0.18
k2 = 0.011; bbar = 0.28; abar = 0.48; fer = 0.01; vcytver = 5; fcyt = 0.01; Stimulus_Period = 50; Stimulus_Magnitude = 2; Stimulus_Start = 5; Stimulus_Duration = 1